MNXR204786: reaction in the MetaNetX namespace

Reaction: 2,7,10,13,16-docosapentenoylcoa (MNXM1560257) = 3,7,10,13,16-docosapentenoylcoa (MNXM1560266)
Mass and charge balanced.
Compounds:
- 2,7,10,13,16-docosapentenoylcoa (MNXM1560257; vmhM:2docopencoa), C43H64N7O17P3S, charge -4, SMILES CCCCC/C=C/C/C=C/C/C=C/C/C=C/CCC/C=C/C(=O)SCCN=C([O-])CCN=C([O-])[C@@H](O)C(C)(C)COP(=O)(O)OP(=O)(O)OC[C@@H]1O[C@H](N2C=NC3=C(N)N=CN=C32)[C@@H](O)[C@H]1OP(=O)([O-])[O-]
- 3,7,10,13,16-docosapentenoylcoa (MNXM1560266; vmhM:3docopencoa), C43H64N7O17P3S, charge -4, SMILES CCCCC/C=C/C/C=C/C/C=C/C/C=C/CC/C=C/CC(=O)SCCN=C([O-])CCN=C([O-])[C@H](O)C(C)(C)COP(=O)(O)OP(=O)(O)OC[C@H]1O[C@@H](N2C=NC3=C(N)N=CN=C32)[C@H](O)[C@@H]1OP(=O)([O-])[O-]

The same reaction in each source database:
- VMH FAOXC225m: 3,7,10,13,16-docosapentenoylcoa => 2,7,10,13,16-docosapentenoylcoa
- VMH FAOXC225x: 3,7,10,13,16-docosapentenoylcoa => 2,7,10,13,16-docosapentenoylcoa
